Benzo(a)pyrene
Caenorhabditis elegans, Comparative Toxicogenomics Database, MeSH D001564

Benzo(a)pyrene results in increased expression of mRNA:
- C29F7.2, cgt-1, clec-174, clec-206, clec-209, cyp-35A1, cyp-35A2, cyp-35A3, cyp-35B2, cyp-35B3, cyp-35D1, cyp-37B1, dhs-23, E02C12.10, F20G2.5, F49F1.7, F55G11.2, F56A4.2, irg-4, irg-5, irg-6, oac-6, ptr-22, T16G1.6, T25G12.13, ugt-1, ugt-10, ugt-13, ugt-14, ugt-16, ugt-22, ugt-33, ugt-36, ugt-4, ugt-40, ugt-41, ugt-5, ugt-51, ugt-52, ugt-67, ugt-8, ugt-9, Y41D4B.15, Y73C8C.10 (PMID 33420596)
- cyp-35A5, cyp-35B1, cyp-35C1 (PMID 11697852)

Benzo(a)pyrene results in decreased expression of mRNA:
- ugt-53 (PMID 33420596)

Interactions in context:
- [benz(a)anthracene co-treated with benzo(b)fluoranthene co-treated with benzo(k)fluoranthene co-treated with Benzo(a)pyrene co-treated with indeno(1,2,3-cd)pyrene co-treated with 1,12-benzoperylene co-treated with 1,2,5,6-dibenzanthracene] results in decreased expression of AMA-1 mRNA (PMID 21381052)
- CYP-35A2 protein affects the susceptibility to Benzo(a)pyrene (PMID 33420596)
- CYP-35A3 protein affects the susceptibility to Benzo(a)pyrene (PMID 33420596)
- [benz(a)anthracene co-treated with benzo(b)fluoranthene co-treated with benzo(k)fluoranthene co-treated with Benzo(a)pyrene co-treated with indeno(1,2,3-cd)pyrene co-treated with 1,12-benzoperylene co-treated with 1,2,5,6-dibenzanthracene] results in decreased expression of HSP-90 mRNA (PMID 21381052)
- [benz(a)anthracene co-treated with benzo(b)fluoranthene co-treated with benzo(k)fluoranthene co-treated with Benzo(a)pyrene co-treated with indeno(1,2,3-cd)pyrene co-treated with 1,12-benzoperylene co-treated with 1,2,5,6-dibenzanthracene] results in decreased expression of VIT-5 mRNA (PMID 21381052)

Effects on cell and tissue processes:
- Benzo(a)pyrene affects ATP biosynthetic process, in Body Regions (PMID 32360973)
- [Benzo(a)pyrene affects ATP biosynthetic process] which results in decreased abundance of Adenosine Triphosphate, in Body Regions (PMID 32360973)
- Benzo(a)pyrene results in increased cellular response to DNA damage stimulus, in Body Regions (PMID 33420596)
- Benzo(a)pyrene results in decreased growth, in Body Regions (PMID 32360973)
- Benzo(a)pyrene results in decreased multicellular organism reproduction, in Body Regions (PMID 32360973)
- Benzo(a)pyrene results in decreased multicellular organism reproduction (PMID 33420596)
